Organism: Chloroherpeton thalassium ATCC 35110
Source: RegPrecise 3
Regulator type: Transcription factor
Regulation mode: repressor
Size: 2 genes in 1 operons
Method: comparative genomics reconstruction; positions are relative to the first gene's start codon

Regulated operons:
Operon groS-groL
  Sites: TTAGCACTCTATTAAGGAGAGTGCTAA at -188 (score 7.8); TTAGCACTCTATTAAGGAGAGTGCTAA at -113 (score 7.8)
  groS (Ctha_1617): Heat shock protein 60 family co-chaperone GroES
  groL (Ctha_1618): Heat shock protein 60 family chaperone GroEL

Regulon: HrcA regulon
Biological process: Heat shock response
Effector: Heat shock
Regulator family: HrcA
Regulator locus tag: Ctha_1822
Regulog: HrcA - Chlorobiales
